Organism: Mus musculus

Ligands in cell-cell communication lists:
- Col1a1 (Collagen alpha-1(I) chain): listed by CellChatDB v2, LIANA mouse consensus; COLLAGEN signalling; ecm-receptor; KEGG: mmu04512
- Col1a2 (Collagen alpha-2(I) chain): listed by CellChatDB v2, LIANA mouse consensus; COLLAGEN signalling; ecm-receptor; KEGG: mmu04512
- Col2a1 (Collagen alpha-1(II) chain): listed by CellChatDB v2, LIANA mouse consensus; COLLAGEN signalling; ecm-receptor; KEGG: mmu04512
- Col4a1 (Collagen alpha-1(IV) chain): listed by CellChatDB v2, LIANA mouse consensus; COLLAGEN signalling; ecm-receptor; KEGG: mmu04512
- Col4a2 (Collagen alpha-2(IV) chain): listed by CellChatDB v2, LIANA mouse consensus; COLLAGEN signalling; ecm-receptor; KEGG: mmu04512
- Col4a3 (Collagen alpha-3(IV) chain): listed by CellChatDB v2, LIANA mouse consensus; COLLAGEN signalling; ecm-receptor; KEGG: mmu04512
- Col4a4 (Collagen alpha-4(IV) chain): listed by CellChatDB v2, LIANA mouse consensus; COLLAGEN signalling; ecm-receptor; KEGG: mmu04512
- Col4a5 (Collagen alpha-5(IV) chain): listed by CellChatDB v2, LIANA mouse consensus; COLLAGEN signalling; ecm-receptor; KEGG: mmu04512
- Col4a6: listed by CellChatDB v2, LIANA mouse consensus; COLLAGEN signalling; ecm-receptor; KEGG: mmu04512
- Col6a1 (Collagen alpha-1(VI) chain): listed by CellChatDB v2, LIANA mouse consensus; COLLAGEN signalling; ecm-receptor; KEGG: mmu04512
- Col6a2 (Collagen alpha-2(VI) chain): listed by CellChatDB v2, LIANA mouse consensus; COLLAGEN signalling; ecm-receptor; KEGG: mmu04512
- Col6a3: listed by CellChatDB v2, LIANA mouse consensus; COLLAGEN signalling; ecm-receptor; KEGG: mmu04512
- Col6a5 (Collagen alpha-5(VI) chain): listed by CellChatDB v2, LIANA mouse consensus; COLLAGEN signalling; ecm-receptor; KEGG: mmu04512
- Col6a6 (Collagen alpha-6(VI) chain): listed by CellChatDB v2, LIANA mouse consensus; COLLAGEN signalling; ecm-receptor; KEGG: mmu04512
- Col9a1 (Collagen alpha-1(IX) chain): listed by CellChatDB v2, LIANA mouse consensus; COLLAGEN signalling; ecm-receptor; KEGG: mmu04512
- Col9a2 (Collagen alpha-2(IX) chain): listed by CellChatDB v2, LIANA mouse consensus; COLLAGEN signalling; ecm-receptor; KEGG: mmu04512
- Col9a3: listed by CellChatDB v2, LIANA mouse consensus; COLLAGEN signalling; ecm-receptor; KEGG: mmu04512
- Col10a1 (Collagen alpha-1(X) chain): listed by LIANA mouse consensus
- Col11a1 (Collagen alpha-1(XI) chain): listed by LIANA mouse consensus
- Col11a2 (Collagen alpha-2(XI) chain): listed by LIANA mouse consensus
- Col12a1 (Collagen alpha-1(XII) chain): listed by LIANA mouse consensus
- Col13a1 (Collagen alpha-1(XIII) chain): listed by LIANA mouse consensus
- Col14a1 (Collagen alpha-1(XIV) chain): listed by LIANA mouse consensus
- Col15a1 (Collagen alpha-1(XV) chain): listed by LIANA mouse consensus
- Col16a1 (Collagen alpha-1(XVI) chain): listed by LIANA mouse consensus
- Col18a1 (Collagen alpha-1(XVIII) chain): listed by LIANA mouse consensus
- Col19a1 (Collagen alpha-1(XIX) chain): listed by LIANA mouse consensus
- Col1a1|Col2a1|Col3a1|Col5a1|Col11a1: listed by Baccin 2020; ecm ligand; curators' verdict: correct; PMID 16988024
- Col20a1 (Collagen alpha-1(XX) chain): listed by LIANA mouse consensus
- Col22a1: listed by LIANA mouse consensus
- Col24a1 (Collagen alpha-1(XXIV) chain): listed by LIANA mouse consensus
- Col26a1 (Collagen alpha-1(XXVI) chain): listed by LIANA mouse consensus
- Col27a1 (Collagen alpha-1(XXVII) chain): listed by LIANA mouse consensus
- Col28a1 (Collagen alpha-1(XXVIII) chain): listed by LIANA mouse consensus
- Col3a1 (Collagen alpha-1(III) chain): listed by LIANA mouse consensus
- Col5a1 (Collagen alpha-1(V) chain): listed by LIANA mouse consensus
- Col5a2 (Collagen alpha-2(V) chain): listed by LIANA mouse consensus
- Col5a3: listed by LIANA mouse consensus
- Col6a4 (Collagen alpha-4(VI) chain): listed by CellChatDB v2; COLLAGEN signalling; ecm-receptor; KEGG: mmu04512
- Col7a1 (Collagen alpha-1(VII) chain): listed by LIANA mouse consensus
- Col8a1 (Collagen alpha-1(VIII) chain): listed by LIANA mouse consensus
- Col8a2 (Collagen alpha-2(VIII) chain): listed by LIANA mouse consensus

Receptor: Itga11+Itgb1